N(7)-methylguanine-tRNA biosynthesis in Clostridium kluyveri (strain ATCC 8527 / DSM 555 / NBRC 12016 / NCIMB 10680 / K1)

Class: tRNA modification

Member: tRNA (guanine-N(7)-)-methyltransferase, gene trmB (CKL_2811), UniProt A5N127, EC 2.1.1.33
  guanosine(46) in tRNA + S-adenosyl-L-methionine = N(7)-methylguanosine(46) in tRNA + S-adenosyl-L-homocysteine [RHEA:42708]
  Evidence for the pathway: by sequence model
